# ACP4 (acid phosphatase 4)

Organism: Homo sapiens
Source: DEPOD

Protein substrates and sites (1):
- ERBB4 (erb-b2 receptor tyrosine kinase 4): (in vivo); PMID 15219672
